L-arginine + NADH + O2 + H(+) = N(omega)-hydroxy-L-arginine + NAD(+) + H2O
Rhea reaction RHEA:33939

Left side:
- L-arginine [L-argininium(1+)]: CHEBI:32682; formula C6H15N4O2, charge 1; SMILES NC(=[NH2+])NCCC[C@H]([NH3+])C(=O)[O-]
- NADH [NADH(2−)]: CHEBI:57945; formula C21H27N7O14P2, charge -2; SMILES NC(=O)C1=CN([C@@H]2O[C@H](COP(=O)([O-])OP(=O)([O-])OC[C@H]3O[C@@H](n4cnc5c(N)ncnc54)[C@H](O)[C@@H]3O)[C@@H](O)[C@H]2O)C=CC1
- O2 [dioxygen]: CHEBI:15379; formula O2, charge 0; SMILES O=O
- H(+) [hydron]: CHEBI:15378; formula H, charge 1; SMILES [H+]
Right side:
- N(omega)-hydroxy-L-arginine [N5-[(hydroxyamino)(imino)methyl]-L-ornithinium(1+)]: CHEBI:60107; formula C6H15N4O3, charge 1; SMILES [NH2+]=C(NO)NCCC[C@H]([NH3+])C(=O)[O-]
- NAD(+) [NAD(1−)]: CHEBI:57540; formula C21H26N7O14P2, charge -1; SMILES NC(=O)c1ccc[n+]([C@@H]2O[C@H](COP(=O)([O-])OP(=O)([O-])OC[C@H]3O[C@@H](n4cnc5c(N)ncnc54)[C@H](O)[C@@H]3O)[C@@H](O)[C@H]2O)c1
- H2O [water]: CHEBI:15377; formula H2O, charge 0; SMILES O
Reaction SMILES (left to right): NC(=[NH2+])NCCC[C@H]([NH3+])C(=O)[O-].NC(=O)C1=CN([C@@H]2O[C@H](COP(=O)([O-])OP(=O)([O-])OC[C@H]3O[C@@H](N4C=NC5=C4N=CN=C5N)[C@H](O)[C@@H]3O)[C@@H](O)[C@H]2O)C=CC1.O=O.[H+]>>[NH2+]=C(NO)NCCC[C@H]([NH3+])C(=O)[O-].NC(=O)C1=CC=C[N+]([C@@H]2O[C@H](COP(=O)([O-])OP(=O)([O-])OC[C@H]3O[C@@H](N4C=NC5=C4N=CN=C5N)[C@H](O)[C@@H]3O)[C@@H](O)[C@H]2O)=C1.[H]O[H]
Status: approved, chemically balanced.

Literature: PMID:19805284, PMID:18316370
